Drug: Dinoprost (JP18/USAN/INN)
KEGG drug D00081
Also called: Prosmon (TN)

[Properties]
- Formula: C20H34O5
- Exact mass: 354.2406
- Mol weight: 354.481

[Efficacy]
- Oxytocic, Prostaglandin F receptor agonist

[Targets]
- PTGFR

[Pathways of the targets]
- Calcium signaling pathway (hsa04020)
- Neuroactive ligand-receptor interaction (hsa04080)

[Class]
- Hormonal agent
- DG01961  Prostaglandin derivative
- DG01960  Prostaglandin F derivative

[Classification]
- Anatomical Therapeutic Chemical (ATC) classification > G GENITO URINARY SYSTEM AND SEX HORMONES > G02 OTHER GYNECOLOGICALS > G02A UTEROTONICS > G02AD Prostaglandins > G02AD01 Dinoprost
- Therapeutic category of drugs in Japan > 2  Agents affecting individual organs > 24  Hormones > 249  Miscellaneous > 2499  Others
- Drug groups > Hormonal agent > DG01961  Prostaglandin derivative > DG01960  Prostaglandin F derivative > DG00447  Dinoprost
- Target-based classification of drugs > G Protein-coupled receptors > Rhodopsin family > Prostaglandin > PTGFR
- Drugs listed in the Japanese Pharmacopoeia > Chemicals

[Comment]
- Prostaglandin derivative
- Same as: C00639
- Therapeutic category: 2499
- ATC code: G02AD01
- Chemical structure group: DG00447
- Product (DG00447): D00081<JP>

[Cross-references]
- CAS: 551-11-1
- PubChem: 7847149
- ChEBI: 15553
- PDB-CCD: UGU[PDBj]
- LigandBox: D00081
- NIKKAJI: J9.246K
